Text mining of the figure suggests these Homo sapiens genes: IGF2, ERBB2, ERBB3, DKK3, DKK4, IGF1R, PTEN, IRS2, NRAS, KRAS, AXIN2, APC, CTNNB1, PIK3R1, BRAF, MYC, ATM, TGFBR1, TGFBR2, ACVR2A, CHEK2, SMAD2, SMAD3, SMAD4, TP53, RPS6KA3

Caption: Pathway analysis. (A–D) Impact of COL11A1 and associated gene in regulating alteration frequency of (A) RTK-RAS-PI3K signaling pathway, (B) Wnt signaling pathway, (C) TGF-β signaling pathway, (D) TP53 pathway.
Paper: Exploring the Differential Expression and Prognostic Significance of the COL11A1 Gene in Human Colorectal Carcinoma: An Integrated Bioinformatics Approach. Ritwik Patra, et al. Front Genet. 2021;12:608313. PMC7882494, F7
Pathway figure: Pathway analysis
